(+)-exo-5-Hydroxycamphor (cpd02180) in ModelSEED biochemistry

formula C10H16O2, charge 0, mass 168.0; SMILES CC1(C)[C@H]2CC(=O)[C@]1(C)C[C@H]2O; InChIKey DJQYBVLXBVJHMU-PJKMHFRUSA-N

Synonyms: (+)-5-exo-hydroxycamphor; (1R,4R,5R)-5-hydroxycamphor; (1R,4R,5R)-5-hydroxy-1,7,7-trimethylbicyclo[2.2.1]heptan-2-one; 5-EXO-HYDROXYCAMPHOR; 5-exo-Hydroxycamphor

KEGG C03448; MetaCyc CPD-863; ChEBI 15398

Formed in:
- O2 + D-Camphor + Putidaredoxin <=> H2O + (+)-exo-5-Hydroxycamphor + Oxidized putidaredoxin (rxn06496, EC 1.14.15.1)
- O2 + 2 H+ + D-Camphor + Reduced-Putidaredoxins <=> H2O + (+)-exo-5-Hydroxycamphor + Oxidized-Putidaredoxins (rxn20737, EC 1.14.15.1)
- O2 + 2 H+ + D-Camphor + 2 Reduced-Putidaredoxins <=> H2O + (+)-exo-5-Hydroxycamphor + 2 Oxidized-Putidaredoxins (rxn40489, EC 1.14.15.1)
- O2 + 2 H+ + D-Camphor + 2 reduced [2Fe-2S]-[putidaredoxin] <=> H2O + (+)-exo-5-Hydroxycamphor + 2 oxidized [2Fe-2S]-[putidaredoxin] (rxn48840)
Consumed in:
- NAD + (+)-exo-5-Hydroxycamphor <=> NADH + H+ + 2,5-Diketocamphane (rxn20738, EC 1.1.1.-, 1.1.1.1)